Pathway: L-isoleucine biosynthesis
Organism: Buchnera aphidicola subsp. Uroleucon erigeronensis

Class: Amino-acid biosynthesis

Sub-pathway: L-isoleucine from 2-oxobutanoate
Step 2 of 4: Ketol-acid reductoisomerase (NADP(+)), gene ilvC, UniProt Q9AQ97, EC 1.1.1.86
  (2R)-2,3-dihydroxy-3-methylbutanoate + NADP(+) = (2S)-2-acetolactate + NADPH + H(+) [RHEA:22068]
  (2R,3R)-2,3-dihydroxy-3-methylpentanoate + NADP(+) = (S)-2-ethyl-2-hydroxy-3-oxobutanoate + NADPH + H(+) [RHEA:13493]
  Cofactors: Mg(2+)
  Function: Involved in the biosynthesis of branched-chain amino acids (BCAA). Catalyzes an alkyl-migration followed by a ketol-acid reduction of (S)-2-acetolactate (S2AL) to yield (R)-2,3-dihydroxy-isovalerate. In the isomerase reaction, S2AL is rearranged via a Mg-dependent methyl migration to produce 3-hydroxy-3-methyl-2-ketobutyrate (HMKB). In the reductase reaction, this 2-ketoacid undergoes a metal-dependent reduction by NADPH to yield (R)-2,3-dihydroxy-isovalerate.
  Evidence for the pathway: by similarity
